GDP-mannose biosynthesis

Organism: Homo sapiens
Source: HumanCyc 17.1

Identifier: PWY-5659
Pathway class: GDP-sugar Biosynthesis
Evidence: computational, experimental

Summary:
GDP-α-D-mannose is a key substrate in glycoprotein formation. In humans, D-mannose is a key monosaccharide for the glycosylation of proteins and lipids. Mannose-containing glycoconjugates, such as protein N- and C-glycans, some O-glycans, glycosylphosphatidylinositol (GPI) protein membrane anchors, and some glycolipids, have a variety of important functions. These functions include the promotion of correct folding, solubility, stability and intracellular sorting of proteins, promoting the enzymatic, hormonal or receptor activity of many proteins, and the formation of cell surface glycocalyces and extracellular matrices. In addition, glycoproteins are known to play major roles in cell-cell interactions (see dolichyl-diphosphooligosaccharide biosynthesis). GDP-α-D-mannose is the critical metabolite of the mannose activation pathway for glycoconjugate synthesis in humans, as it is utilized directly or indirectly as a mannose donor for all mannosylation reactions. In addition, GDP-α-D-mannose is a precursor for the biosynthesis of several important compounds, including GDP-L-fucose (see GDP-L-fucose biosynthesis I (from GDP-D-mannose)).

Steps:
1. β-D-glucose 6-phosphate <=> D-fructose 6-phosphate (EC 5.3.1.9; PGLUCISOM-RXN)
   enzyme: Glucose-6-phosphate isomerase, encoded by GPI. Note: Glucose-6-phosphate isomerase is a dimeric enzyme that can function in both glycolysis and gluconeogenesis catalyzing a reversible aldose-ketose isomerization [PMID 12573240]. The enzyme can also act as a cytokine in tumorigenesis and can function as both an angiogenic and neurotrophic factor [PMID 11004567]. The enzyme has more than 90% homology with neuroleukin, a T cell secreted lymphokine that can activate antibody secreting plasma cells [PMID 3020690]. Glucose-6-phosphate isomerase deficiency is an autosomal recessive genetic disorder characterized by non-spherocytic hemolytic anaemia of varying severity [PMID 7435496]. It the second most frequent enzyme defect in glycolysis, sometimes associated with neurological impairment [PMID 10916680].
2. D-fructose 6-phosphate <=> α-D-mannose-6-phosphate (EC 5.3.1.8; MANNPISOM-RXN)
   enzyme: Mannose-6-phosphate isomerase, encoded by MPI
3. α-D-mannose-6-phosphate => α-D-mannose 1-phosphate (EC 5.4.2.8; PHOSMANMUT-RXN)
   enzyme: Phosphomannomutase 2, encoded by PMM2; located in cytoplasm
   enzyme: Phosphomannomutase 1, encoded by PMM1; located in cytoplasm
4. H+ + GTP + α-D-mannose 1-phosphate => diphosphate + GDP-α-D-mannose (EC 2.7.7.13; 2.7.7.13-RXN)
   enzyme: Mannose-1-phosphate guanyltransferase alpha, encoded by GMPPA
   enzyme: Mannose-1-phosphate guanyltransferase beta, encoded by GMPPB

Genes (6): GPI, MPI, PMM2, PMM1, GMPPA, GMPPB
